Pathway figure: Structure-based identification and pathway elucidation of flavonoids in Camptotheca acuminate
Paper: Structure-based identification and pathway elucidation of flavonoids in Camptotheca acuminate. Xiang Pu, et al. Synth Syst Biotechnol. 2022 Jun;7(2):824-836. PMC9043410, F4
Possible Homo sapiens genes, matched automatically to the figure's text: TH, XS, CAST

Caption: The detailed version of metabolic pathway for flavonoids in C. acuminate. New flavonoids are depicted in blue. PAL: phenylalanine ammonia-lyase, C4H: cinnamate 4-hydroxylase, 4CL: 4-Coumarate coenzyme A ligase, CHS: chalcone synthase, CHI: chalcone isomerase, BPS: benzophenone synthase, XS: xanthone synthase, CYP450: cytochrome P450, OMT: O-methyltransferase, UGT: UDP-glucosyltransferase, PT: prenyltransferase, RD: reductase, DH: dehydrase
